Organism: Pan troglodytes (Chimpanzee)

Member: Succinate-semialdehyde dehydrogenase, mitochondrial, gene ALDH5A1, UniProt Q6A2H0, EC 1.2.1.24
  succinate semialdehyde + NAD(+) + H2O = succinate + NADH + 2 H(+) [RHEA:13217]
  Regulation: Redox-regulated. Inhibited under oxidizing conditions (By similarity).
  Location: Mitochondrion

Pathway: 4-aminobutanoate degradation (amino-acid degradation) in Pan troglodytes (Chimpanzee).
